Organism: Pyrus communis (Pear) (Pyrus domestica)

Member: Chalcone--flavanone isomerase, gene CHI, UniProt A5HBK6, EC 5.5.1.6
  a chalcone = a flavanone.

Pathway: flavonoid biosynthesis (secondary metabolite biosynthesis) in Pyrus communis (Pear) (Pyrus domestica).
